Pathway figure: The effect of 3,3′-diindolylmethane on Wnt/Beta-catenin signaling
Paper: Cellular and Molecular Mechanisms of 3,3′-Diindolylmethane in Gastrointestinal Cancer. Soo Mi Kim. Int J Mol Sci. 2016 Jul;17(7):1155. PMC4964527, F2
Automatic matches of the figure's words to Homo sapiens gene names (unchecked): CTNNB1, MYC, FOS, FOSB, FOSL1, FOSL2

Caption: The effect of 3,3′-diindolylmethane on Wnt/β-catenin signaling. The Wnt/β-catenin signaling pathway is modulated by 3,3′-diindolylmethane (DIM). DIM negatively regulates c-Myc, Fos, and Cyclin D1 through the inhibition of β-catenin. Abbreviations: DIM, 3,3′-diindolylmethane; p, phosphorylated; c-Myc, FOS. T arrow: inhibition; Up arrow: increase; down arrow: decrease.
